# NosL protein (nosL, PA3396)

Organism: Pseudomonas aeruginosa PAO1
Location: Unknown
General function: generation of precursor metabolites and energy

## Gene Ontology
Process: generation of precursor metabolites and energy